# MSMO1 (Methylsterol monooxygenase 1, Q15800), Homo sapiens

Lipid metabolism enzyme curated in SwissLipids (SLP:000001244). Curated reactions: 8.

1. 4α-methyl-5α-cholesta-8,24-dien-3β-ol + 2 [Fe(II)-cytochrome b5] + 2 H+ + O2 => 4α-hydroxymethyl-5α-cholesta-8,24-dien-3β-ol + 2 [Fe(III)-cytochrome b5] + H2O (RHEA:46473)
2. 4α-hydroxymethyl-5α-cholesta-8,24-dien-3β-ol + 2 [Fe(II)-cytochrome b5] + 2 H+ + O2 => 4α-formyl-5α-cholesta-8,24-dien-3β-ol + 2 [Fe(III)-cytochrome b5] + 2 H2O (RHEA:46477)
3. 4α-formyl-5α-cholesta-8,24-dien-3β-ol + 2 [Fe(II)-cytochrome b5] + H+ + O2 => 4α-carboxy-5α-cholesta-8,24-dien-3β-ol + 2 [Fe(III)-cytochrome b5] + H2O (RHEA:46481)
4. 4α-methyl-5α-cholesta-8,24-dien-3β-ol + 6 [Fe(II)-cytochrome b5] + 5 H+ + 3 O2 => 4α-carboxy-5α-cholesta-8,24-dien-3β-ol + 6 [Fe(III)-cytochrome b5] + 4 H2O (RHEA:47057)
5. 4,4-dimethyl-5α-cholesta-8,24-dien-3β-ol + 2 [Fe(II)-cytochrome b5] + 2 H+ + O2 => 4α-hydroxymethyl-4β-methyl-5α-cholesta-8,24-dien-3β-ol + 2 [Fe(III)-cytochrome b5] + H2O (RHEA:47061)
6. 4α-hydroxymethyl-4β-methyl-5α-cholesta-8,24-dien-3β-ol + 2 [Fe(II)-cytochrome b5] + 2 H+ + O2 => 4α-formyl-4β-methyl-5α-cholesta-8,24-dien-3β-ol + 2 [Fe(III)-cytochrome b5] + 2 H2O (RHEA:47065)
7. 4α-formyl-4β-methyl-5α-cholesta-8,24-dien-3β-ol + 2 [Fe(II)-cytochrome b5] + H+ + O2 => 4α-carboxyl-4β-methyl-5α-cholesta-8,24-dien-3β-ol + 2 [Fe(III)-cytochrome b5] + H2O (RHEA:47069)
8. 6 [ferrocytochrome b5] + 3 O2 + 5 H+ + 1 4,4-dimethyl-5alpha-cholesta-8,24-dien-3beta-ol => 4 H2O + 1 4beta-methylzymosterol-4alpha-carboxylate + 6 [ferricytochrome b5] (RHEA:55245)